Organism: Homo sapiens
Source: miRTarBase
Content: experimentally tested microRNA to target interactions; genes are those of the organism named

Weak evidence from HITS-CLIP, PMID 19536157 (15):
SVOP, ZNF236, LINGO2, FUT4, TYRP1, CARHSP1, RAD54L2, PYGO2, ENTHD1, TRIM66, KRTAP19-1, PNPO, MRPL45, FAM13A, CYP3A5

Weak evidence from HITS-CLIP, PMID 23313552 (2):
- HOOK3 (hook microtubule tethering protein 3)
- CTNNBIP1 (catenin beta interacting protein 1)

Weak evidence from HITS-CLIP, PMID 23824327 (47):
FGF10, CARNMT1, MYOCD, PPM1F, CBLB, LAMTOR3, AASDHPPT, SHPK, MT1A, SERPINB5, MDC1, RAB3IP, THBD, ZNF445, SLCO4C1, YY1, H2BC5, FKTN, C15orf40, NAA50, CHRFAM7A, TTLL12, SPTA1, SIKE1, AFAP1,
TNFSF8, DCTN5, PTPRF, RFFL, LILRA2, B4GALNT3, MCU, UNC93A, RAD51L3-RFFL, CHCHD3, JMY, TMEM43, PLA2G12A, MEMO1, PANK1, ESRRG, MANEAL, LRRC15, NQO2, AGO3, TRIM44, BRCC3

Weak evidence from PAR-CLIP, PMID 20371350 (1):
COA8

Weak evidence from PAR-CLIP, PMID 21572407 (1):
- YARS1 (tyrosyl-tRNA synthetase 1)

Weak evidence from PAR-CLIP, PMID 22012620 (4):
ACTN4 B3GALT5 DNAAF3 PDF

Weak evidence from PAR-CLIP, PMID 22100165 (2):
SELENON, ZNF496

Weak evidence from PAR-CLIP, PMID 22291592 (2):
SHISAL1, SLC16A10

Weak evidence from PAR-CLIP, PMID 23446348 (1):
IFNAR2

Weak evidence from PAR-CLIP, PMID 23592263 (6):
MYLIP, GXYLT1, SGK1, RGP1, ARRB2, PSAT1

Weak evidence from PAR-CLIP, PMID 24398324 (3):
NRF1, NSD1, VAV3

Weak evidence from PAR-CLIP, PMID 26701625 (4):
FSCN1, PDP1, POLE, SLC16A3

Weak evidence from PAR-CLIP, PMID 27292025 (5):
- AGO2 (argonaute RISC catalytic component 2)
- WDFY1 (WD repeat and FYVE domain containing 1)
- MSN (moesin)
- NCOA7 (nuclear receptor coactivator 7)
- CDKN1A (cyclin dependent kinase inhibitor 1A)

microRNA: hsa-miR-2115-5p
